ModelSEED biochemistry: EC 1.17.9

1 reactions.

H2O + p-Cresol + 4 Oxidized-Azurins <=> 4 H+ + p-Hydroxybenzaldehyde + 4 Reduced-Azurins
  unnamed reaction, rxn44055; EC 1.17.9.1; MetaCyc 1.17.99.1-RXN; not balanced as written (CI:4)